RNF128 (ring finger protein 128)
Signalling relations curated in SPIKE. Organism: Homo sapiens.

- Interacts with: UBE2I (Y2H) [PMID 19549727]; UBE2T (Y2H) [PMID 19549727]